Organism: Pan troglodytes (Chimpanzee)

Member: Trifunctional enzyme subunit beta, mitochondrial, gene HADHB, UniProt Q5R1W7, EC 2.3.1.16
  a 3-oxoacyl-CoA + CoA => an acyl-CoA + acetyl-CoA [RHEA:21564]
  a long-chain 3-oxo-fatty acyl-CoA + CoA => a long-chain fatty acyl-CoA + acetyl-CoA [RHEA:78899]
  a medium-chain 3-oxoacyl-CoA + CoA => a medium-chain fatty acyl-CoA + acetyl-CoA [RHEA:78903]
  3-oxoeicosanoyl-CoA + CoA => octadecanoyl-CoA + acetyl-CoA [RHEA:78599]
  3-oxooctadecanoyl-CoA + CoA => hexadecanoyl-CoA + acetyl-CoA [RHEA:35279]
  3-oxohexadecanoyl-CoA + CoA => tetradecanoyl-CoA + acetyl-CoA [RHEA:18161]
  3-oxotetradecanoyl-CoA + CoA => dodecanoyl-CoA + acetyl-CoA [RHEA:31091]
  3-oxododecanoyl-CoA + CoA => decanoyl-CoA + acetyl-CoA [RHEA:31183]
  3-oxodecanoyl-CoA + CoA => octanoyl-CoA + acetyl-CoA [RHEA:31087]
  3-oxooctanoyl-CoA + CoA => hexanoyl-CoA + acetyl-CoA [RHEA:31203]
  3-oxohexanoyl-CoA + CoA => butanoyl-CoA + acetyl-CoA [RHEA:31111]
  3-oxo-(11Z)-eicosenoyl-CoA + CoA => (9Z)-octadecenoyl-CoA + acetyl-CoA [RHEA:83099]
  3-oxo-(9Z-octadecenoyl)-CoA + CoA => (7Z)-hexadecenoyl-CoA + acetyl-CoA [RHEA:47400]
  3-oxo-(7Z-hexadecenoyl)-CoA + CoA => (5Z)-tetradecenoyl-CoA + acetyl-CoA [RHEA:47444]
  3-oxo-(5Z-tetradecenoyl)-CoA + CoA => (3Z)-dodecenoyl-CoA + acetyl-CoA [RHEA:47460]
  3-oxo-(11Z)-octadecenoyl-CoA + CoA => (9Z)-hexadecenoyl-CoA + acetyl-CoA [RHEA:83251]
  3-oxo-(9Z-hexadecenoyl)-CoA + CoA => (7Z)-tetradecenoyl-CoA + acetyl-CoA [RHEA:82935]
  3-oxo-(7Z)-tetradecenoyl-CoA + CoA => (5Z)-dodecenoyl-CoA + acetyl-CoA [RHEA:82943]
  3-oxo-(5Z)-dodecenoyl-CoA + CoA => (3Z)-decenoyl-CoA + acetyl-CoA [RHEA:83007]
  3-oxo-(6Z)-hexadecenoyl-CoA + CoA => (4Z)-tetradecenoyl-CoA + acetyl-CoA [RHEA:83135]
  3-oxo-(6Z)-octadecenoyl-CoA + CoA => (4Z)-hexadecenoyl-CoA + acetyl-CoA [RHEA:83219]
  3-oxo-(9Z)-eicosenoyl-CoA + CoA => (7Z)-octadecenoyl-CoA + acetyl-CoA [RHEA:83367]
  3-oxo-(7Z)-octadecenoyl-CoA + CoA => (5Z)-hexadecenoyl-CoA + acetyl-CoA [RHEA:83383]
  3-oxo-(5Z)-hexadecenoyl-CoA + CoA => (3Z)-tetradecenoyl-CoA + acetyl-CoA [RHEA:83399]
  3-oxo-(9Z,12Z)-octadecadienoyl-CoA + CoA => (7Z,10Z)-hexadecadienoyl-CoA + acetyl-CoA [RHEA:84447]
  3-oxo-(7Z,10Z)-hexadecadienoyl-CoA + CoA => (5Z,8Z)-tetradecadienoyl-CoA + acetyl-CoA [RHEA:84451]
  3-oxo-(8Z)-tetradecenoyl-CoA + CoA => (6Z)-dodecenoyl-CoA + acetyl-CoA [RHEA:84455]
  3-oxo-(6Z)-dodecenoyl-CoA + CoA => (4Z)-decenoyl-CoA(4-) + acetyl-CoA [RHEA:84459]
  3-oxo-(9Z,12Z,15Z)-octadecatrienoyl-CoA + CoA => (7Z,10Z,13Z)-hexadecatrienoyl-CoA + acetyl-CoA [RHEA:84695]
  3-oxo-(7Z,10Z,13Z)-hexadecatrienoyl-CoA + CoA => (5Z,8Z,11Z)-tetradecatrienoyl-CoA + acetyl-CoA [RHEA:84699]
  3-oxo-(8Z,11Z)-tetradecadienoyl-CoA + CoA => (6Z,9Z)-dodecadienoyl-CoA + acetyl-CoA [RHEA:84703]
  3-oxo-(6Z,9Z)-dodecadienoyl-CoA + CoA => (4Z,7Z)-decadienoyl-CoA + acetyl-CoA [RHEA:84707]
  3-oxo-(7Z)-decenoyl-CoA + CoA => (5Z)-octenoyl-CoA + acetyl-CoA [RHEA:84711]
  3-oxo-(6Z,9Z,12Z)-octadecatrienoyl-CoA + CoA => (4Z,7Z,10Z)-hexadecatrienoyl-CoA + acetyl-CoA [RHEA:84715]
  3-oxo-(6Z,9Z,12Z,15Z)-octadecatetraenoyl-CoA + CoA => (4Z,7Z,10Z,13Z)-hexadecatetraenoyl-CoA + acetyl-CoA [RHEA:84839]
  Location: Mitochondrion. Mitochondrion inner membrane. Mitochondrion outer membrane. Endoplasmic reticulum
  Evidence for the pathway: by similarity

Pathway: fatty acid beta-oxidation (lipid metabolism) in Pan troglodytes (Chimpanzee).
